MIBiG BGC0000419: ristomycin A

Organism: Amycolatopsis japonica (NCBI taxon 208439)
Biosynthetic class: NRPS, Type I (thioesterases AJAP_32130); saccharide
Locus: CP008953.1, positions 6816619-6885328. Evidence linking the locus to the compound: Gene expression correlated with compound production
Annotation: completeness complete, quality questionable.

Compounds
- ristomycin A: C95H110N8O44, 2066.6616 Da; SMILES CC1C(C(CC(O1)OC2C3C(=O)NC(C4=CC(=CC(=C4C5=C(C=CC(=C5)C(C(=O)N3)NC(=O)C6C7=CC(=C(C(=C7)OC8=CC=C2C=C8)OC9C(C(C(C(O9)COC1C(C(C(C(O1)C)O)O)O)O)O)OC1C(C(C(C(O1)CO)O)O)OC1C(C(C(CO1)O)O)O)OC1=CC=C(C=C1)C(C1C(=O)NC(C2=CC(=C(C(=C2)O)C)OC2=C(C=CC(=C2)C(C(=O)N1)N)O)C(=O)N6)O)O)OC1C(C(C(C(O1)CO)O)O)O)O)C(=O)OC)N)O; bioactivity: antibacterial; database ids pubchem:16131418

Genes, in cluster order
- aroG4 (AJAP_31985, AIG79211.1; 358 aa, - strand): 3-deoxy-7-phosphoheptulonate synthase. role: precursor biosynthesis; EC 2.5.1.54
- AJAP_31990 (AIG79212.1; 263 aa, - strand): Enoyl-CoA Hydratase . role: precursor biosynthesis; domain order ECH
- AJAP_31995 (AIG79213.1; 404 aa, - strand): 3,5-Dihydroxyphenylacetyl-CoA oxydase. role: precursor biosynthesis; domain order ECH
- AJAP_32000 (AIG79214.1; 220 aa, - strand): Enoyl-CoA Hydratase . role: precursor biosynthesis; domain order ECH
- AJAP_32005 (AIG79215.1; 366 aa, - strand): 3,5-Dihydroxyphenylacetyl-CoA synthase. role: precursor biosynthesis; domains Chal_sti_synt_N, Chal_sti_synt_C
- AJAP_32010 (AIG79216.1; 575 aa, - strand): Mannosyltransferase. role: tailoring
- staE (AJAP_32015, AIG79217.1; 205 aa, - strand): dTDP-4-keto-6-deoxy-glucose-5-epimerase. role: precursor biosynthesis; domains dTDP_sugar_isom; EC 5.1.3.13
- dnrJ (AJAP_32020, AIG79218.1; 369 aa, - strand): C-3 aminotransferase. role: precursor biosynthesis; domains DegT_DnrJ_EryC1
- AJAP_32025 (AIG79219.1; 325 aa, - strand): NAD-dependent epimerase/dehydratase. role: precursor biosynthesis; domains RmlD_sub_bind
- AJAP_32030 (AIG79220.1; 469 aa, - strand): NDP-hexose 2,3-dehydratase. role: precursor biosynthesis
- AJAP_32035 (AIG79221.1; 356 aa, - strand): p-Hydroxymandelate oxidase. role: precursor biosynthesis
- AJAP_32040 (AIG79222.1; 350 aa, - strand): p-Hydroxymandelate synthase. role: precursor biosynthesis; EC 1.13.11.46
- AJAP_32045 (AIG79223.1; 396 aa, - strand): P450 monooxygenase. role: precursor biosynthesis; domains p450
- AJAP_32050 (AIG79224.1; 577 aa, - strand): Non-ribosomal peptide synthetase/andenylation domain. role: precursor biosynthesis; domain order AMP-binding - PCP
- AJAP_32055 (AIG79225.1; 274 aa, - strand): Hydrolase. role: precursor biosynthesis; domains PF00561, Abhydrolase_6
- AJAP_32060 (AIG79226.1; 453 aa, + strand): Hypothetical protein. predicted role: biosynthetic, additional; domain order Aminotran_1_2
- AJAP_32065 (AIG79227.1; 346 aa, - strand): Methyltransferase. role: tailoring
- tcp (AJAP_32070, AIG79228.1; 605 aa, - strand): Mannosyltransferase. role: tailoring
- AJAP_32075 (AIG79229.1; 281 aa, - strand): Inactive N-acetylglucosamine deacetylase. predicted role: biosynthetic, additional; domains PIG-L
- AJAP_32080 (AIG79230.1; 374 aa, - strand): UDP-N-acetylglucosamine transferase. role: tailoring; domains Glyco_transf_28
- AJAP_32085 (AIG79231.1; 270 aa, - strand): Methyltransferase. role: tailoring
- AJAP_32090 (AIG79232.1; 404 aa, - strand): UDP-N-acetylglucosamine transferase. role: tailoring; domains MGT
- AJAP_32095 (AIG79233.1; 405 aa, - strand): UDP-N-acetylglucosamine transferase. role: tailoring; domains MGT
- AJAP_32100 (AIG79234.1; 385 aa, - strand): UDP-N-acetylglucosamine transferase. role: tailoring; domains Glyco_transf_28
- AJAP_32105 (AIG79235.1; 413 aa, - strand): P450 monooxygenase. role: scaffold biosynthesis; domains p450; EC 1.14.-.-
- AJAP_32110 (AIG79236.1; 398 aa, - strand): P450 monooxygenase. role: scaffold biosynthesis; domains p450; EC 1.14.-.-
- AJAP_32115 (AIG79237.1; 385 aa, - strand): P450 monooxygenase. role: scaffold biosynthesis; domains p450; EC 1.14.-.-
- AJAP_32120 (AIG79238.1; 391 aa, - strand): P450 monooxygenase. role: scaffold biosynthesis; domains p450; EC 1.14.-.-
- AJAP_32125 (AIG79239.1; 69 aa, - strand): Hypothetical protein. predicted role: biosynthetic, additional
- AJAP_32130 (AIG79240.1; 1853 aa, - strand): Hypothetical protein. predicted role: biosynthetic; domain order NRPS-COM_Nterm - Cglyc - AMP-binding - PCP - X - Thioesterase
- AJAP_32135 (AIG79241.1; 3994 aa, - strand): Hypothetical protein. predicted role: biosynthetic; domain order NRPS-COM_Nterm - Cglyc - AMP-binding - PCP - Epimerization - TIGR01720 - Cglyc - AMP-binding - PCP - Epimerization - TIGR01720 - Cglyc - AMP-binding - PCP
- AJAP_32140 (AIG79242.1; 1050 aa, - strand): Non-ribosomal peptide synthetase. role: scaffold biosynthesis; domain order NRPS-COM_Nterm - Cglyc - AMP-binding - PCP
- AJAP_32145 (AIG79243.1; 2062 aa, - strand): Non-ribosomal peptide synthetase. role: scaffold biosynthesis; domain order AMP-binding - PCP - Cglyc - AMP-binding - PCP - Epimerization - TIGR01720
- AJAP_32150 (AIG79244.1; 650 aa, - strand): Conserved putative membrane protein. predicted role: transport
- AJAP_32155 (AIG79245.1; 276 aa, - strand): Prephenate dehydrogenase. role: precursor biosynthesis
- AJAP_32160 (AIG79246.1; 265 aa, - strand): StrR-like regulator. role: regulation
- vanX (AJAP_32165, AIG79247.1; 202 aa, - strand): D-Ala-D-Ala dipeptidase. role: resistance/immunity; EC 3.4.13.22
- AJAP_32170 (AIG79248.1; 348 aa, - strand): D-Ala-D-Lac ligase. role: resistance/immunity; domains Dala_Dala_lig_N, ATP-grasp_3, Dala_Dala_lig_C, ATP-grasp; EC 6.3.2.-
- vanH (AJAP_32175, AIG79249.1; 298 aa, - strand): D-Lactate dehydrogenase. role: resistance/immunity; domains 2-Hacid_dh_C; EC 1.1.1.-

Assembly line
Module 1 on AJAP_32145 (NRPS type1): condensation - adenylation selecting 4-hydroxyphenylglycine [Structure-based inference]
Module 2 on AJAP_32145, AJAP_32140 (NRPS type1): adenylation selecting R-beta-hydroxytyrosine [Structure-based inference] - epimerase
Module 3 on AJAP_32140, AJAP_32135 (NRPS type1): adenylation selecting 3,5-dihydroxyphenylglycine [Structure-based inference]
Module 4 on AJAP_32135 (NRPS type1): condensation - adenylation selecting 4-hydroxyphenylglycine [Structure-based inference] - epimerase
Module 5 on AJAP_32135 (NRPS type1): condensation - adenylation selecting 4-hydroxyphenylglycine [Structure-based inference] - epimerase
Module 6 on AJAP_32135, AJAP_32130 (NRPS type1): adenylation selecting R-beta-hydroxytyrosine [Structure-based inference]
Module 7 on AJAP_32130 (NRPS type1): condensation - adenylation selecting 3,5-dihydroxyphenylglycine [Structure-based inference]

References: PMID 25114137